Candidate Homo sapiens genes, from OCR of the figure and alias matching: SIRT1, FOXO1, PCK1
Candidate Mus musculus genes, from OCR of the figure and alias matching: Sirt1, Foxo1, Pck1

Caption: Model of mechanisms leading from 1,25(OH)2D3 deficiency to increased hepatic gluconeogenesis. 1,25(OH)2D3-mediated pathway and insulin-mediated pathway converge on AKT, working together to promote AKT phosphorylation at Ser473 and then FOXO1 phosphorylation at Ser256. 1,25(OH)2D3 deficiency suppresses Sirt1 expression, leading to downregulation of Rictor which further impaired phosphorylation of AKT-S473 and FOXO1-S256. As a result, the expression of G6Pase and PCK1 is upregulated, causing hepatic glucose overproduction and hepatic insulin resistance.
Paper: Sirt1 Mediates Vitamin D Deficiency-Driven Gluconeogenesis in the Liver via mTorc2/Akt Signaling. Qi Yuan, et al. J Diabetes Res. 2022;2022:1755563. PMC8817869, F7
Pathway figure: Sirt1 Mediates Vitamin D Deficiency-Driven Gluconeogenesis in the Liver via mTorc2/Akt Signaling
